Yipf6 (MGI:MGI:1925179)
GO-CAM causal activity model. Organism: Mus musculus.

Annotated activities:
- Yipf6 has identical protein binding [direct assay: PMID 22802641]
- Yipf6 acts causally upstream of or within intestinal epithelial cell development [mutant phenotype: PMID 22802641]
Other statements:
- Yipf6 (located in COPII-coated ER to Golgi transport vesicle) [direct assay: PMID 22802641]
- Yipf6 (located in cis-Golgi network) [direct assay: PMID 22802641]
- Yipf6 (located in trans-Golgi network) [direct assay: PMID 22802641]